A biochemical reaction

Equation
Isoeugenol + Acetate + NADP+ <=> Coniferyl acetate + NADPH + H+

Compounds
NADPH (C00005, C21H30N7O17P3)
NADP+ (C00006, C21H29N7O17P3)
Acetate (C00033, C2H4O2)
H+ (C00080, H)
Isoeugenol (C10469, C10H12O2)
Coniferyl acetate (C20225, C12H14O4)

Substrate-product pairs
NADPH / NADP+ (RC00001)
Acetate / Coniferyl acetate (RC00020)
Isoeugenol / Coniferyl acetate (RC02845)

Pathways
Phenylpropanoid biosynthesis (map00940)

This reaction is eugenol:NADP+ oxidoreductase (coniferyl acetate reducing).
KEGG reaction R09931

Enzymes
isoeugenol synthase (EC 1.1.1.319)

Orthologs
isoeugenol synthase (IGS1, K17056)

Comment
multi-step reaction
intermediate (quinone methide)

Cross-references
RHEA: 24697
